Target: NTRK1
Organism: Homo sapiens
Identifier: P04629
Protein name: High affinity nerve growth factor receptor

Regulation collected from pathway and interaction resources:
NGF (Beta-nerve growth factor) activates NTRK1 [AlzPathway, BioGRID, CA1, CellCall, CellChatDB, CellPhoneDB, CellTalkDB, Cui2007, DIP, DLRP, EMBRACE, Fantom5, HINT, HPMR, HPRD, IntAct, KEGG, Kirouac2010, Lit-BM-17, REACH, Ramilowski2015, SIGNOR, SPIKE, STRING, Sparser, UniProt, Wang, connectomeDB2020, iTALK; PMID 17404842, 9775403, 10490030, 14985763, 1706478, 9290260, 9547236, 27908981, 24224055, 10713102, 1849459, 9083066, 9857023, 11729324, 11738045, 17196528, 15, 12067229, 17409494, 19126759, 22666365, 23772401, 25611061, 27229480, 28090201, 29325876, 30808933, 31871542, 11114882, 17145710, 8155326]
NGFR (Tumor necrosis factor receptor superfamily member 16) activates (majority of sources) or inhibits NTRK1 [CellChatDB-cofactors, DIP, HPRD, Lit-BM-17, NCI-PID, Wang; PMID 7616616, 7836442, 9927421, 25708205, 10207144, 10235685, 10490030, 10985348, 11150291, 11238898, 11425862, 1280261, 1849459, 1850549, 1850821, 7510697, 7972023, 8155326, 8356095, 8382740, 9099755]
NTRK1 (High affinity nerve growth factor receptor) activates NTRK1 [BioGRID, HINT, HPRD, IntAct, Kinexus, Lit-BM-17, PhosphoSite, SIGNOR, dbPTM, iPTMnet, phosphoELM; PMID 10388563, 31801826, 21187090, 22902478, 24900538, 26285778, 28197073, 29944371, 31699609, 33479642, 35332283, 11159935, 15955426, 18083107, 8155326, 25921289, 10629055, 27655914, 9099755, 15488758, 7510697]
MAGED1 (Melanoma-associated antigen D1) inhibits NTRK1 [NCI-PID, Wang; PMID 10235685, 10490030, 10985348, 11238898, 11425862, 1280261, 1849459, 1850549, 1850821, 7510697, 8155326, 8356095, 8382740, 9099755]
SQSTM1 (Sequestosome-1) activates NTRK1 [BioGRID, HINT, HPRD, InnateDB, SignaLink3; PMID 11244088, 12471037, 17389358, 10747026, 18174161, 18457658, 23331499]
SRC (Proto-oncogene tyrosine-protein kinase Src) activates NTRK1 [Li2012, NetworKIN, REACH, SIGNOR, Sparser; PMID 17570479, 16860569, 23319303, 20219970]
ABL1 (Tyrosine-protein kinase ABL1) acts on NTRK1 [BioGRID, HPRD, KEGG, Lit-BM-17, PhosphoPoint; PMID 10679771, 10708759]
NEDD4 (E3 ubiquitin-protein ligase NEDD4) inhibits NTRK1 [HINT, Wang; PMID 16701206, 21332718]
NTF3 (Neurotrophin-3) activates NTRK1 [CellCall, CellChatDB, CellPhoneDB, CellTalkDB, DLRP, EMBRACE, KEGG, Kirouac2010, Ramilowski2015, STRING, UniProt, Wang, connectomeDB2020, iTALK; PMID 27908981, 17439940]
PTPN1 (Tyrosine-protein phosphatase non-receptor type 1) inhibits NTRK1 [DOMINO, HPRD, InnateDB, SIGNOR, SPIKE; PMID 12237455, 28919207]
PTPN6 (Tyrosine-protein phosphatase non-receptor type 6) inhibits NTRK1 [DEPOD, SIGNOR, SPIKE; PMID 14662744, 15557341]
SH2B1 (SH2B adapter protein 1) activates NTRK1 [HINT, HPRD, Lit-BM-17, Wang; PMID 10708759, 9856458]
APP (Amyloid-beta precursor protein) acts on NTRK1 [Cellinker; PMID 24224055]
CBL (E3 ubiquitin-protein ligase CBL) inhibits NTRK1 [BioGRID, Wang; PMID 21570973]
CBLB (E3 ubiquitin-protein ligase CBL-B) inhibits NTRK1 [SIGNOR, Wang; PMID 35288194]
CCN2 (CCN family member 2) acts on NTRK1 [CellTalkDB, Cellinker, EMBRACE, Fantom5, Ramilowski2015, STRING, connectomeDB2020, iTALK; PMID 15601748]
DUSP26 (Dual specificity protein phosphatase 26) inhibits NTRK1 [SIGNOR; PMID 28701747]
FRS2 (Fibroblast growth factor receptor substrate 2) activates NTRK1 [HPRD, Lit-BM-17, Wang; PMID 10092678]
FYN (Tyrosine-protein kinase Fyn) activates NTRK1 [SIGNOR; PMID 16860569]
KLK3 (Prostate-specific antigen) acts on NTRK1 [CellChatDB, Cellinker; PMID 27908981]
MAPK3 (Mitogen-activated protein kinase 3) acts on NTRK1 [HPRD, PhosphoPoint; PMID 1463607]
NEDD4L (E3 ubiquitin-protein ligase NEDD4-like) inhibits NTRK1 [HPRD, Wang; PMID 16701206]
NTF4 (Neurotrophin-4) activates NTRK1 [CellCall, CellTalkDB, Cui2007, DLRP, EMBRACE, Fantom5, HPMR, Kirouac2010, Ramilowski2015, SIGNOR, Wang, connectomeDB2020, iTALK; PMID 11114882]
PTPRS (Receptor-type tyrosine-protein phosphatase S) acts on NTRK1 [DEPOD; PMID 17967490]
PTPRZ1 (Receptor-type tyrosine-protein phosphatase zeta) acts on NTRK1 [DEPOD; PMID 18477627]
RAB7A (Ras-related protein Rab-7a) inhibits NTRK1 [SIGNOR; PMID 16306406]
TIE1 (Tyrosine-protein kinase receptor Tie-1) acts on NTRK1 [ICELLNET, Wojtowicz2020; PMID 32822567]
Signalling regulators without a cited paper, each activates NTRK1: BDNF, DNM1 [Wang]
Signalling regulators without a cited paper, each inhibits NTRK1: CBLC, ITCH, MDM2, MYCN, RNF41, SMURF1, SMURF2, TP73, TRAF6, WWP1 [Wang]
Signalling regulators without a cited paper, each acts on NTRK1: MAP3K3 [PhosphoPoint]
POU4F1 (POU domain, class 4, transcription factor 1) induces transcription of NTRK1 [ExTRI, GOA, NTNU.Curated; PMID 12810599, 17011544, 18086126, 19016376]
MYCN (N-myc proto-oncogene protein) represses transcription of NTRK1 [ExTRI, GEREDB, NTNU.Curated, TRRUST, DoRothEA confidence D; PMID 11107132, 21123453]
ING4 (Inhibitor of growth protein 4) represses transcription of NTRK1 [TRRUST; PMID 22078444]
JUN (Transcription factor Jun) induces transcription of NTRK1 [DoRothEA-A, HTRI, HTRIdb, RegNetwork, TRED, DoRothEA confidence A; PMID 15870692]
Transcription factors without a cited paper, each regulates transcription of NTRK1: HIF1A [TFe, DoRothEA confidence A]
Transcription factors without a cited paper, each induces transcription of NTRK1: SP1+ZBTB17 [KEGG-MEDICUS]
Small molecules without a cited paper, each acts on NTRK1: 11167602, 11626560, 126941, 135565923, 216239, 25141092, 2733335, 2733526, 46188928, 5291, 5743, 6253 [CancerDrugsDB]
Phosphorylation at Tyr460 by NTRK1 [KEA; PMID 11159935, 8155326]
Phosphorylation at Tyr490 by NTRK1 [KEA, PhosphoSite; PMID 11159935, 8155326]
Phosphorylation at Tyr496 by NTRK1 [BEL-Large-Corpus, HPRD, KEA, Li2012, PhosphoSite, REACH, RLIMS-P, SIGNOR, phosphoELM; PMID 11159935, 15955426, 8155326, 15212693, 21184737, 23951412, 31640749, 9099755]
Phosphorylation at Tyr640 by NTRK1 [KEA; PMID 11159935]
Phosphorylation at Tyr644 by NTRK1 [KEA; PMID 11159935]
Phosphorylation at Tyr645 by NTRK1 [KEA; PMID 11159935]
Phosphorylation at Tyr670 by NTRK1 [KEA, PhosphoSite; PMID 11159935]
Dephosphorylation at Tyr674 by PTPN6 [DEPOD; PMID 14662744]
Phosphorylation at Tyr674 by NTRK1 [KEA, PhosphoSite; PMID 11159935]
Dephosphorylation at Tyr675 by PTPN6 [DEPOD; PMID 14662744]
Phosphorylation at Tyr675 by NTRK1 [KEA, PhosphoSite; PMID 11159935]
Phosphorylation at Tyr676 by NTRK1 [HPRD, KEA, PhosphoSite, RLIMS-P, SIGNOR, phosphoELM; PMID 11159935, 23319303, 9099755]
Dephosphorylation at Tyr680 by PTPN6 [SIGNOR; PMID 14662744]
Phosphorylation at Tyr680 by NTRK1 [HPRD, KEA, PhosphoSite, RLIMS-P, SIGNOR, phosphoELM; PMID 11159935, 18083107, 22951986, 9099755]; PTPN6 [SIGNOR; PMID 14662744]
Dephosphorylation at Tyr681 by PTPN6 [SIGNOR; PMID 14662744]
Phosphorylation at Tyr681 by NTRK1 [HPRD, KEA, PhosphoSite, SIGNOR, phosphoELM; PMID 11159935, 18083107, 9099755]; PTPN6 [SIGNOR; PMID 14662744]
Phosphorylation at Tyr751 by NTRK1 [PhosphoSite]
Phosphorylation at Tyr755 by NTRK1 [KEA; PMID 11159935, 8155326]
Phosphorylation at Tyr757 by NTRK1 [HPRD, PhosphoSite, RLIMS-P, phosphoELM; PMID 24494677]
Phosphorylation at Tyr785 by NTRK1 [KEA, PhosphoSite; PMID 11159935, 8155326]
Phosphorylation at Tyr791 by NTRK1 [HPRD, KEA, Li2012, PhosphoSite, RLIMS-P, SIGNOR, phosphoELM; PMID 11159935, 8155326, 22764098, 9099755]
Binding partners, no direction known: HSP90AB1 [IntAct, Lit-BM-17; PMID 22939624, 25921289]

Intercellular roles and location: adhesion, cell adhesion, cell surface, extracellular, intracellular, plasma membrane, plasma membrane transmembrane, receptor, transmembrane, transmembrane predicted
NetPath pathways: Brain-derived neurotrophic factor (BDNF)
SignaLink pathways: Receptor tyrosine kinase